Organism: Mus musculus
Source: miRTarBase
Content: experimentally tested microRNA to target interactions; genes are those of the organism named

Weak evidence from HITS-CLIP聽, PMID 24038734 (1):
- Slc35e2 (solute carrier family 35, member E2)

microRNA: hsa-miR-3689b-3p
